Organism: Escherichia coli K-12 MG1655
EC: 6.3.1.2
Location: Cytoplasm
General function: Involved in glutamate-ammonia ligase activity
Specific function: ATP + L-glutamate + NH(3) = ADP + phosphate + L-glutamine

## Pathways
Alanine, aspartate and glutamate metabolism (ec00250); Arginine and proline metabolism (ec00330); D-Glutamine and D-glutamate metabolism (ec00471); Glyoxylate and dicarboxylate metabolism (ec00630); Metabolic pathways (eco01100); Microbial metabolism in diverse environments (ec01120); Nitrogen metabolism (ec00910)

## Reactions
Ammonia + L-Glutamic acid + Adenosine triphosphate + Oxoglutaric acid + L-Glutamate <=> Phosphate + L-Glutamine + Adenosine diphosphate + ADP
L-Glutamic acid + Adenosine triphosphate + Ammonium + L-Glutamate => L-Glutamine + Hydrogen ion + Adenosine diphosphate + Phosphate + ADP

## Metabolites
Adenosine triphosphate; ADP; Ammonia; Ammonium; Hydrogen ion; Inorganic phosphate; L-Glutamate; L-Glutamine; Oxoglutaric acid; Phosphate

## Gene Ontology
Component: cell part; cytoplasm; intracellular part
Function: acid-ammonia (or amide) ligase activity; ammonia ligase activity; catalytic activity; glutamate-ammonia ligase activity; ligase activity; ligase activity, forming carbon-nitrogen bonds
Process: cellular amino acid and derivative metabolic process; cellular amino acid metabolic process; cellular metabolic process; glutamine biosynthetic process; glutamine family amino acid metabolic process; glutamine metabolic process; metabolic process; nitrogen compound metabolic process; nitrogen cycle metabolic process; nitrogen fixation

## References
PMID 9278503, PMID 2874141, PMID 6134228, PMID 16738553, PMID 4904088, PMID 5543675, PMID 9298646, PMID 2882477, PMID 8346018, PMID 2858855, PMID 2865194, PMID 6148334

Protein: Glutamine synthetase (glnA, b3870, UniProt P0A9C5); also called Glutamate--ammonia ligase